Reaction: 2-phenylacetaldehyde [side 1] = 2-phenylacetaldehyde [side 2]
Mass and charge balanced. Transport between compartments.
Compounds:
- 2-phenylacetaldehyde (MNXM473; chebi:16424), C8H8O, charge 0, SMILES O=CCC1=CC=CC=C1

The same reaction in each source database:
- BiGG: Phenylacetaldehyde [model boundary] = Phenylacetaldehyde [extracellular]
- BiGG: Phenylacetaldehyde [extracellular] = Phenylacetaldehyde [cytosol]
- BiGG: Phenylacetaldehyde [periplasm] = Phenylacetaldehyde [extracellular]
- BiGG: Phenylacetaldehyde [mitochondrion] = Phenylacetaldehyde [cytosol]
- MetaCyc: phenylacetaldehyde [outside] => phenylacetaldehyde [inside]
- ModelSEED: alpha-Tolualdehyde [inside] = alpha-Tolualdehyde [outside]
- VMH: phenylacetaldehyde [cytosol] => phenylacetaldehyde [mitochondrion]

Names: Phenylacetaldehyde exchange; Phenylacetaldehyde transport extracellular; Phenethylacetaldehyde transport via diffusion (extracellular to periplasm); Phenylacetaldehyde transport mitochondrial; phenethylacetaldehyde transport via diffusion (extracellular to periplasm); PACALDtex; Phenylacetaldehyde transport; phenethylacetaldehyde transport via diffusion; Phenylacetaldehyde transport (extracellular); PACALDt; Phenylacetaldehyde transport (mitochondrial); PACALDtm

Source identifiers: BiGG EX_pacald_e, BiGG PACALDt, BiGG PACALDtex, BiGG PACALDtm, MetaCyc TRANS-RXN0-284, ModelSEED rxn09061, ModelSEED rxn13373, ModelSEED rxn13374, VMH PACALDtm
MetaNetX MNXR102312
